MNXR196254: L-arginine,2-oxoglutarate:oxygen oxidoreductase ((3S)-hydroxylating)

Reaction: (2S,3S)-hydroxyarginine + CO2 + succinate = 2-oxoglutarate + O2 + L-arginine
Mass and charge balanced.
Compounds:
- (2S,3S)-hydroxyarginine (MNXM10807; chebi:73938), C6H15N4O3, charge 1, SMILES NC(=[NH2+])NCC[C@H](O)[C@H]([NH3+])C(=O)[O-]
- CO2 (MNXM13; chebi:16526), CO2, charge 0, SMILES O=C=O
- succinate (MNXM25; chebi:30031), C4H4O4, charge -2, SMILES O=C([O-])CCC(=O)[O-]
- 2-oxoglutarate (MNXM1368744; chebi:16810), C5H4O5, charge -2, SMILES O=C([O-])CCC(=O)C(=O)[O-]
- O2 (MNXM735438; chebi:15379), O2, charge 0, SMILES O=O
- L-arginine (MNXM739527; chebi:32682), C6H15N4O2, charge 1, SMILES NC(=[NH2+])NCCC[C@H]([NH3+])C(=O)[O-]
EC numbers: 1.14.11.41 (L-arginine hydroxylase)

The same reaction in each source database:
- KEGG R09363 (L-arginine,2-oxoglutarate:oxygen oxidoreductase ((3S)-hydroxylating)): L-Arginine + 2-Oxoglutarate + Oxygen <=> beta-Hydroxyarginine + Succinate + CO2
- Rhea 36607: L-arginine + 2-oxoglutarate + O2 = (2S,3S)-hydroxyarginine + succinate + CO2
- ModelSEED rxn16204 (L-arginine,2-oxoglutarate:oxygen oxidoreductase ((3S)-hydroxylating); R09363): O2 + 2-Oxoglutarate + L-Arginine = CO2 + Succinate + beta-Hydroxyarginine
